Organism: Saccharomyces cerevisiae S288C
Source: YMDB

Reactions of these enzymes among the pathway's metabolites
1. Pyruvic acid + Coenzyme A + NAD => Acetyl-CoA + Carbon dioxide + NADH; enzyme: Glutathione reductase (GLR1), Pyruvate dehydrogenase E1 component subunit beta, mitochondrial (PDB1), Pyruvate dehydrogenase complex protein X component, mitochondrial (PDX1)
2. (S)-Malic acid <=> Fumaric acid + water; enzyme: Fumarate hydratase, mitochondrial (FUM1)
3. Fumaric acid + FADH2 => FAD + Succinic acid; enzyme: Fumarate reductase (FRD1)
4. Fumaric acid + water <=> (S)-malate(2-); enzyme: Fumarate hydratase, mitochondrial (FUM1)
5. Adenosine triphosphate + Pyruvic acid + Hydrogen carbonate => ADP + phosphate + Oxalacetic acid; enzyme: Acetyl-CoA carboxylase (FAS3)
6. Acetyl-CoA + Water + Oxalacetic acid => Citric acid + Coenzyme A; enzyme: Citrate synthase 3 (CIT3)
7. Adenosine triphosphate + Pyruvic acid + Hydrogen carbonate => Adenosine diphosphate + Phosphate + Oxalacetic acid; enzyme: Acetyl-CoA carboxylase (FAS3)
8. Isocitric acid + NAD => Oxoglutaric acid + Carbon dioxide + NADH + hydron; enzyme: Homoisocitrate dehydrogenase, mitochondrial (LYS12)
9. Oxoglutaric acid + NAD + Coenzyme A => Succinyl-CoA + NADH + hydron + Carbon dioxide; enzyme: Dihydrolipoyllysine-residue acetyltransferase component of pyruvate dehydrogenase complex, mitochondrial (PDA2), Glutathione reductase (GLR1), 2-oxoglutarate dehydrogenase, mitochondrial (KGD1)
10. Succinyl-CoA + phosphate + Guanosine diphosphate <=> Succinic acid + Coenzyme A + GTP; enzyme: Succinyl-CoA ligase [ADP-forming] subunit beta, mitochondrial (LSC2)

Proteins
Succinyl-CoA ligase [ADP-forming] subunit alpha, mitochondrial (LSC1, YOR142W, P53598); Citrate synthase 3 (CIT3, YPR001W, P43635); Succinyl-CoA ligase [ADP-forming] subunit beta, mitochondrial (LSC2, YGR244C, P53312); Dihydrolipoyllysine-residue acetyltransferase component of pyruvate dehydrogenase complex, mitochondrial (PDA2, YNL071W, P12695); Glutathione reductase (GLR1, YPL091W, P41921); Fumarate reductase (FRD1, YEL047C, P32614); Succinate dehydrogenase [ubiquinone] iron-sulfur subunit, mitochondrial (SDH2, YLL041C, P21801); Fumarate hydratase, mitochondrial (FUM1, YPL262W, P08417); 3-isopropylmalate dehydratase (LEU1, YGL009C, P07264); Acetyl-CoA carboxylase (FAS3, YNR016C, Q00955); Malate dehydrogenase, cytoplasmic (MDH2, YOL126C, P22133); Homoisocitrate dehydrogenase, mitochondrial (LYS12, YIL094C, P40495); 2-oxoglutarate dehydrogenase, mitochondrial (KGD1, YIL125W, P20967); Pyruvate dehydrogenase E1 component subunit beta, mitochondrial (PDB1, YBR221C, P32473); Pyruvate dehydrogenase complex protein X component, mitochondrial (PDX1, YGR193C, P16451); Mitochondrial pyruvate carrier 1 (MPC1, YGL080W, P53157)

Metabolites
Isocitric acid; Coenzyme A; Citric acid; Fumaric acid; Adenosine triphosphate; NAD; NADH; Oxoglutaric acid; Pyruvic acid; Oxalacetic acid; Guanosine diphosphate; (S)-Malic acid; Biotin; FAD; Acetyl-CoA; Succinic acid; Thiamine pyrophosphate; Succinyl-CoA; GTP; FADH2; cis-aconitic acid; lipoamide; hydron; water; ubiquinol; phosphate; Carbon dioxide; ADP; (S)-malate(2-); thiamine(1+) diphosphate(1-); Magnesium; Manganese; Hydrogen carbonate; Coenzyme Q10; QH(2); 4Fe-4S

Pathway: TCA Cycle (PW002377)